Vi-antigen biosynthesis: steps and enzymes across species

Class: Glycan metabolism. Curated in 1 organisms.

Members:
- Vi polysaccharide biosynthesis protein TviA, 1 protein
- Vi polysaccharide biosynthesis protein TviD, 1 protein
- Vi polysaccharide biosynthesis protein VipC/TviE, 1 protein
- UDP-N-acetyl-D-glucosamine 6-dehydrogenase (EC 1.1.1.136), 1 protein: UDP-N-acetyl-alpha-D-glucosamine + 2 NAD(+) + H2O = UDP-2-acetamido-2-deoxy-alpha-D-glucuronate + 2 NADH + 3 H(+)
- UDP-N-acetyl-alpha-D-glucosaminouronate 4-epimerase (EC 5.1.3.45, 5.1.3.7), 1 protein: UDP-2-acetamido-2-deoxy-alpha-D-glucuronate = UDP-2-acetamido-2-deoxy-alpha-D-galacturonate; UDP-N-acetyl-alpha-D-glucosamine = UDP-N-acetyl-alpha-D-galactosamine
